Relations of Homo sapiens EMC2 in Comparative Toxicogenomics Database, through Pathway Commons
Pathway Commons computed the links between genes from records about chemicals. Many just mean that two genes share a chemical or a treatment in the cited papers.

EMC2 has its state changed by AQP7 [PMID 11972053, 32406909]; AQP9 [PMID 11972053, 19341753, 32406909]; AS3MT [PMID 28537708, 32406909]; CTSL [PMID 23968587, 32406909]; GSTO1 [PMID 16930657, 32406909]; PNP [PMID 12928150, 19248796, 32406909]; SLCO1B1 [PMID 16479312, 32406909].
EMC2 is affected by (+)-catechin [PMID 24763279]; (-)-epigallocatechin 3-gallate [PMID 22079256]; 4,4'-sulfonyldiphenol [PMID 31601247]; Resveratrol [PMID 23557933]; aflatoxin B1 [PMID 27153756]; aristolochic acid A [PMID 33212167]; arsenite(3-) [PMID 32406909]; bisphenol A [PMID 21786754, 30903817, 34186270]; cyclosporin A [PMID 20106945, 25562108]; dicrotophos [PMID 28302478]; ethyl methanesulfonate [PMID 23649840]; ivermectin [PMID 32959892]; methyl methanesulfonate [PMID 23649840]; perfluorooctane-1-sulfonic acid [PMID 27153767]; potassium chromate [PMID 22079256]; tamoxifen [PMID 14699072]; valproic acid [PMID 29154799]; vorinostat [PMID 27188386].
EMC2 is in a complex with G3BP1.